(9S,10R)-epoxy-octadecanoate (cpd37714) in ModelSEED biochemistry

formula C18H33O3, charge -1; SMILES CCCCCCCC[C@H]1O[C@H]1CCCCCCCC(=O)[O-]; InChIKey IMYZYCNQZDBZBQ-SJORKVTESA-M

Synonyms: (9S,10R)-epoxystearate; 8-[(2S,3R)-3-octyloxiran-2-yl]octanoate; cis-9,10-epoxyoctadecanoate

ChEBI 137461

Consumed in:
- O2 + (9S,10R)-epoxy-octadecanoate + reduced [NADPH--hemoprotein reductase] <=> H2O + H+ + 18-hydroxy-(9S,10R)-epoxy-octadecanoate + oxidized [NADPH--hemoprotein reductase] (rxn53525)
- H2O + (9S,10R)-epoxy-octadecanoate <=> 9,10-Dihydroxystearic acid (rxn54557)